Candidate Homo sapiens genes, from OCR of the figure and alias matching: PPP3CA, NFAT5, FOXO6, MEF2C, FOXO4, PPP3R2, NFATC1, PPP3CB, FOXO3, FOXO1, NFATC4, PPP3R1, CRTC1, NFATC3, PPP3CC, FBXO32, NFATC2

Caption: Previous studies indicated a role of TORC1 (a known cell size regulator) in activity-dependent muscle growth (1). TORC1 regulates growth by inhibiting the translation initiation inhibitor eIF4EBP (2) and by activation of S6K (3) , both leading to increased translation. In the absence of muscle activity, muscle fibers undergo atrophy, a reduction in size and strength. Both the FoxO/Atrogin-1 axis (4) and the calcineurin pathway (5) contribute to atrophy. We found that during muscle development lack of muscle activity increases the levels of eIF4EBP3L in muscle (6) and reduces the activity of TORC1 pathway (1), preventing eIF4EBP3L phosphorylation (2) and thereby activating it. High levels of active eIF4EBP3L prevent initiation of protein synthesis from specific mRNAs (7). Among mRNAs regulated by TORC1/eIF4EBP3L is that encoding the transcription factor Mef2ca, which is also regulated by calcineurin and is required for normal myofibrilogenesis and muscle growth (8). We hypothesize that other mRNAs are also differentially regulated by the activity/TORC1/eIF4EBP3L axis (9) and contribute to muscle homeostasis along with the FoxO and calcineurin pathways.
Paper: eIF4EBP3L Acts as a Gatekeeper of TORC1 In Activity-Dependent Muscle Growth by Specifically Regulating Mef2ca Translational Initiation. Orli Yogev, et al. PLoS Biol. 2013 Oct;11(10):e1001679. PMC3797031, F7
Pathway figure: eIF4EBP3L Acts as a Gatekeeper of TORC1 In Activity-Dependent Muscle Growth by Specifically Regulating Mef2ca Translational Initiation
